Kat6a, K(lysine) acetyltransferase 6A (Mus musculus)
====================================================

Lipid-related gene in the LIPID MAPS Proteome Database (LMP006009). Gene ID 244349. UniProt G3X940.

Synonyms: 1500036M03; 9930021N24Rik; MOZ; Myst3; Zfp220
Map Location: 8 A2 8
Catalytic Activity: Acetyl-CoA + [histone] = CoA + acetyl- [histone].
Similarity: Belongs to the MYST (SAS/MOZ) family.
Subcellular Location: Nucleus .
GO function: chromatin binding (IGI); DNA binding (IEA); zinc ion binding (IEA)
GO process: aorta morphogenesis (IMP); cellular senescence (IEA); embryonic hemopoiesis (IMP); face morphogenesis (IMP); heart morphogenesis (IMP); histone H3 acetylation (IMP); myeloid cell differentiation (IEA); negative regulation of sequence-specific DNA binding transcription factor activity (IMP); negative regulation of transcription, DNA-templated (IEA); nucleosome assembly (IEA); positive regulation of transcription, DNA-templated (IEA); somatic stem cell maintenance (IMP)
GO component: Golgi apparatus (IEA); nucleosome (IEA); nucleus (IDA); PML body (IEA); Fhistone acetyltransferase activity (IEA)
Domains: Acyl-CoA N-acyltransferase; Linker histone H1/H5, domain H15; MOZ/SAS-like protein; Zinc finger, FYVE/PHD-type; Zinc finger, PHD-finger; Zinc finger, PHD-type; Zinc finger, RING/FYVE/PHD-type; Zinc finger, RING-type